Proposed pathway for the biosynthesis of polyamines in T
Identification of a Novel Aminopropyltransferase Involved in the Synthesis of Branched-Chain Polyamines in Hyperthermophiles. Kazuma Okada, et al. J Bacteriol. 2014 May;196(10):1866-1876. PMC4010994, FIG 8

Proposed pathway for the biosynthesis of polyamines in T. kodakarensis. The proposed biosynthetic pathway in T. kodakarensis is shown, along with the enzymes pyruvoyl-dependent arginine decarboxylase proenzyme (TK0149), agmatine ureohydrolase (TK0882), pyruvoyl-dependent S-adenosylmethionine decarboxylase proenzyme (TK1592), and aminopropyltransferases (TK0147 and TK1691). The solid arrows represent the major reaction pathway for producing N4-bis(aminopropyl)spermidine [3(3)(3)4]. The broken arrows show a pathway confirmed by in vitro studies.
